MNXR114892: L-idonate 5-dehydrogenase

Reaction: NAD(P) + L-idonate = NAD(P)H + 5-dehydro-D-gluconate
Not balanced or not checked.
Compounds:
- NAD(P) (MNXM137; metacycM:NAD-P-OR-NOP), C21H25N7O14P2*, charge -1, SMILES [*]O[C@@H]1[C@H](O)[C@@H](COP(=O)([O-])OP(=O)([O-])OC[C@H]2O[C@@H]([N+]3=CC=CC(C(N)=O)=C3)[C@H](O)[C@@H]2O)O[C@H]1N1C=NC2=C(N)N=CN=C21
- L-idonate (MNXM1565; chebi:17796), C6H11O7, charge -1, SMILES O=C([O-])[C@H](O)[C@@H](O)[C@H](O)[C@@H](O)CO
- NAD(P)H (MNXM162231; metacycM:NADH-P-OR-NOP), C21H26N7O14P2*, charge -2, SMILES [*]O[C@@H]1[C@H](O)[C@@H](COP(=O)([O-])OP(=O)([O-])OC[C@H]2O[C@@H](N3C=CCC(C(N)=O)=C3)[C@H](O)[C@@H]2O)O[C@H]1N1C=NC2=C1N=CN=C2N
- 5-dehydro-D-gluconate (MNXM963; chebi:58143), C6H9O7, charge -1, SMILES O=C(CO)[C@@H](O)[C@H](O)[C@@H](O)C(=O)[O-]
EC numbers: 1.1.1.264 (L-idonate 5-dehydrogenase [NAD(P)(+)])

The same reaction in each source database:
- MetaCyc 1.1.1.264-RXN: L-idonate + NAD(P)+ <=> 5-dehydro-D-gluconate + NAD(P)H + H+
- ModelSEED rxn16877 (L-idonate 5-dehydrogenase; 1.1.1.264-RXN.c; L-idonate:NAD(P)+ oxidoreductase): L-Idonate + NAD-P-OR-NOP = H+ + 5-Dehydrogluconate + NADH-P-OR-NOP
